Caption: Regulatory network of C2H2-ZFPs in flowering induction. As demethylases or methyltransferases, C2H2-ZFPs are involved in histone modification of the FLC locus and flowering induction. C2H2-ZFPs can participate in vernalization, FRI regulation, and autonomous regulation pathways of FLC. They can also repress FT expression in the photoperiod pathway. ELF6 can perform the function of H3K27me3 demethylase and interact with BZR1. Then, the protein complex can activate FLC expression and inhibit flowering transition. SUF4 is required in the positive regulation of FLC by FRI. Both MAD1 and MOS1 can interact with SUF4. Therefore, SUF4 links the cell cycle and flowering induction. CZS interacts with SWP1. Subsequently, the protein complex participates in histone deacetylation and H3K9/H3K27 methylation. LATE may repress FT expression in the photoperiod regulation pathway.
Paper: Cys2/His2 Zinc-Finger Proteins in Transcriptional Regulation of Flower Development. Tianqi Lyu, et al. Int J Mol Sci. 2018 Sep;19(9):2589. PMC6164605, F2
Pathway figure: Regulatory network of C2H2-ZFPs in flowering induction
